HDAC6 deacetylates and ubiquitinates MSH2 to maintain proper levels of MutSalpha. (human)
Organism: Homo sapiens
Type: Gene Ontology causal activity model

Activities:
1. protein lysine deacetylase activity, enabled by HDAC6 [direct assay: PMID 24882211]
   input: MSH2 [PMID 24882211]
2. ubiquitin protein ligase activity, enabled by HDAC6 [direct assay: PMID 24882211]
   input: MSH2 [PMID 24882211]

Gene products: HDAC6, MSH2